Organism: Plasmodium falciparum 3D7
Source: Malaria Parasite Metabolic Pathways (MPMP)

Roles in the map and the genes that fill them:
- 1-phosphatidylinositol-4-phosphate 5-kinase (EC 2.7.1.67): PF3D7_0311300 (phosphatidylinositol 3- and 4-kinase, putative); PF3D7_0419900 (phosphatidylinositol 4-kinase, putative); PF3D7_0509800 (phosphatidylinositol 4-kinase beta)
- GAP: PF3D7_0506700 (GTPase-activating protein, putative); PF3D7_0526200 (ADP-ribosylation factor GTPase-activating protein 2); PF3D7_0724000 (Rab GTPase activator and protein kinase, putative); PF3D7_0904000 (GTPase-activating protein, putative); PF3D7_0907200 (GTPase-activating protein, putative); PF3D7_1114200 (GTPase-activating protein, putative); PF3D7_1320200 (TBC domain protein, putative); PF3D7_1348500 (TBC domain protein, putative); PF3D7_1405100 (GTPase-activating protein, putative); PF3D7_1467900 (rab GTPase activator, putative); PF3D7_1473100 (GTPase-activating protein, putative)
- GEP: PF3D7_0508500 (nd6 protein, putative)
- Phosphatidylinositol 3-kinase (EC 2.7.1.137): PF3D7_0311300 (phosphatidylinositol 3- and 4-kinase, putative); PF3D7_0515300 (phosphatidylinositol 3-kinase)
- Rab5 (EC 3.6.5.2): PF3D7_0106800 (ras-related protein Rab-5C); PF3D7_0211200 (ras-related protein Rab-5A); PF3D7_1310600 (ras-related protein Rab-5B secretory complex protein 61 alpha)
- Rab6 (EC 3.6.5.2): PF3D7_1144900 (ras-related protein Rab-6)
- Rab7 (EC 3.6.5.2): PF3D7_0903200 (ras-related protein RAB7)

This is the pathway Shared themes in cascading Rab and phosphoinositide pathways

Category: Physiology > Intracellular traffic
